Compound: Archaeal dolichyl N-acetyl-alpha-D-glucosaminyl phosphate
KEGG compound C04678
Also called: Dolichyl N-acetyl-alpha-D-glucosaminyl phosphate

Properties:
- Formula: C28H52NO9P(C5H8)n

Reactions:
- UDP-N-acetyl-alpha-D-glucosamine + Archaeal dolichyl phosphate <=> UDP + Archaeal dolichyl N-acetyl-alpha-D-glucosaminyl phosphate (R01008, EC 2.4.1.153)
- UDP-2,3-diacetamido-2,3-dideoxy-alpha-D-glucuronate + Archaeal dolichyl N-acetyl-alpha-D-glucosaminyl phosphate <=> UDP + Archaeal dolichyl 3-O-(2,3-diacetamido-2,3-dideoxy-beta-D-glucuronsyl)-N-acetyl-alpha-D-glucosaminyl phosphate (R11224, EC 2.4.1.335)

Classification:
- Lipids > PR  Prenol lipids > PR03 Polyprenols > PR0308 Dolichol monophosphates

Comment:
- n = 7-8

Cross-references:
- PubChem: 7259
- ChEBI: 17198
